AMP-activated protein kinase (AMPK) beyond metabolism
AMP-activated protein kinase (AMPK) beyond metabolism. Toran Sanli, et al. Cancer Biol Ther. 2014 Feb 1;15(2):156-169. PMC3928130

Figure 3. A model of acute regulation of AMPK by radiation. Ionizing radiation causes DNA damage leading to increased ATM phosphorylation, which leads to enhanced expression of the γH2AX marker. ATM leads to phosphorylation and activation of AMPK and its translocation from the nucleus to the cytoplasm. Ionizing radiation leads to AMPK-dependent checkpoint, associated with expression of the cycling-depended kinase inhibitor p21cip1 and a G2-M cell cycle arrest. Immunofluorescence microscopy images were obtained from untreated or radiated (1 h post irradiation) A549 cells, which were fixed and stained with Hoechst (blue), an antibody that detects phosphorylated AMPKα on its Thr172 residue (green, 1:00 dilution, Cell Signaling), as well as phosphorylated H2AX (γH2Ax) (red, 1:200 dilution, Cell Signaling). Abbreviations: ATM, ataxia telangiectasia mutated; AMPK, AMP-activated protein kinase.
